MIR548Q (Homo sapiens): relations recorded in Comparative Toxicogenomics Database

MIR548Q is affected by benzo[a]pyrene [PMID 27901495]; methylisothiazolinone [PMID 31629900]; sodium arsenite [PMID 34032870].